MNXR201486: reaction in the MetaNetX namespace

Reaction: N(6)-hexadecanoyl-L-lysyl-[protein] (MNXM1090843) + holo-[ACP] (MNXM1091285) = hexadecanoyl-[ACP] (MNXM1091262) + L-lysyl-[protein] (MNXM1091310)
Not balanced or not checked.

The same reaction in each source database:
- Rhea 70615: hexadecanoyl-[ACP] + L-lysyl-[protein] = N(6)-hexadecanoyl-L-lysyl-[protein] + holo-[ACP] + H(+)
